Pkp3 (MGI:MGI:1891830)
GO-CAM causal activity model. Organism: Mus musculus.

Annotated activities:
- Pkp3 has protein binding; input Ctnnb1 [physical interaction: PMID 17535849]
Other statements:
- Pkp3 (located in desmosome) [direct assay: PMID 14673151]
- Pkp3 (located in nucleus) [sequence similarity: PMID 10381383]
- Pkp3 (located in spot adherens junction) [sequence similarity: PMID 10381383]